# HGF
Organism: Homo sapiens
Protein name: Hepatocyte growth factor

Receptors in cell-cell communication lists:
- MET (Hepatocyte growth factor receptor): listed by Baccin 2019 (via LIANA), CellCall (via LIANA), CellChatDB (via LIANA), CellChatDB v2, CellPhoneDB (via LIANA), CellPhoneDB v5, CellTalkDB, Cellinker (via LIANA), ConnectomeDB2025, EMBRACE (via LIANA), Guide to Pharmacology (via LIANA), ICELLNET (via LIANA), ICELLNET v2, LIANA consensus, LRdb, NicheNet v1, NicheNet v2, OmniPath ligrecextra, Pavlicev 2017, Qiao 2014, Ramilowski 2015, Raredon 2019, connectomeDB2020, iTALK; HGF signalling; secreted signaling; ligand-receptor; Growth factor; secreted ligand; literature supported; stimulation; growth factor; MET; PMID 28475121, 15218027, 1846706, 1655405, 15167892, 18495663, 19433454, 22689693, 17981115, 17804794, 16537482, 28534512, 20624990, 24859116, 27147579, 22001117, 20178463, 34064863, 14685170, 8380735, 17667909, 15161915, 37450419, 34210960, 24362531, 23882082, 16397249, 17145710, 22897854, 23331499
- CD44 (CD44 antigen): listed by Baccin 2019 (via LIANA), CellPhoneDB (via LIANA), CellTalkDB, Cellinker (via LIANA), ConnectomeDB2025, EMBRACE (via LIANA), LIANA consensus, LRdb, NicheNet v1, NicheNet v2, OmniPath ligrecextra, Ramilowski 2015, connectomeDB2020, iTALK; secreted ligand; literature supported; predicted; growth factor; PMID 10037743, 26181364
- SDC1 (Syndecan-1): listed by Baccin 2019 (via LIANA), CellTalkDB, Cellinker (via LIANA), ConnectomeDB2025, EMBRACE (via LIANA), ICELLNET v2, LIANA consensus, LRdb, NicheNet v1, NicheNet v2, OmniPath ligrecextra, Ramilowski 2015, connectomeDB2020, iTALK; Cell adhesion; secreted ligand; literature supported; predicted; growth factor; PMID 11830493
- SDC2 (Syndecan-2): listed by Baccin 2019 (via LIANA), CellTalkDB, Cellinker (via LIANA), EMBRACE (via LIANA), LIANA consensus, LRdb, NicheNet v1, NicheNet v2, OmniPath ligrecextra, Ramilowski 2015, connectomeDB2020, iTALK; secreted ligand; literature supported; predicted; growth factor; PMID 8157651
- ST14 (Suppressor of tumorigenicity 14 protein): listed by Baccin 2019 (via LIANA), CellTalkDB, Cellinker (via LIANA), EMBRACE (via LIANA), LIANA consensus, LRdb, NicheNet v2, OmniPath ligrecextra, Ramilowski 2015, connectomeDB2020, iTALK; secreted ligand; literature supported; growth factor; PMID 12372819, 17255532, 10962009
- NRP1 (Neuropilin-1): listed by CellTalkDB, ConnectomeDB2025, ICELLNET v2, LIANA consensus, NicheNet v1; Growth factor: FGF family; predicted; PMID 15695515, 18065694
- ITGB1 (Integrin beta-1): listed by CellTalkDB, LIANA consensus, LRdb, OmniPath ligrecextra; PMID 32196115
- VTN (Vitronectin): listed by NicheNet v1, Qiao 2014; predicted
- EPHA2 (Ephrin type-A receptor 2): listed by CellCall (via LIANA)
- ERBB2 (Receptor tyrosine-protein kinase erbB-2): listed by CellCall (via LIANA)
- FGFR4 (Fibroblast growth factor receptor 4): listed by CellCall (via LIANA)
- HPN (Serine protease hepsin): listed by Qiao 2014
- INSR (Insulin receptor): listed by NicheNet v1; predicted
- NRP2 (Neuropilin-2): listed by ConnectomeDB2025; PMID 18065694
- PDGFRA (Platelet-derived growth factor receptor alpha): listed by CellCall (via LIANA)